Automatic matches of the figure's words to Homo sapiens gene names (unchecked): CD28, CD80, CD86, IL10, TLR2, TNF

Caption: Layers of DC-mediated tolerance. DCs promote tolerance via multiple layers, thereby rendering the term “tolerogenic DC” highly indefinite. (A) DCs are implicated in the negative selection of self-reactive T cells and thus in central tolerance, although this is still a subject of intense research. (B) DCs are critically involved in the de novo generation, homeostasis and activation of Foxp3+ Tregs which play a non-redundant role in the suppression of lethal autoimmunity. Foxp3+ Treg activation by DC-associated MHC-class-II: peptide complexes and CD80/CD86 is crucial to activate the immunosuppressive properties of Foxp3+ Tregs and to induce their expansion. Additionally, IL-2 and TGF-β, which can be produced by DCs, are critically involved in the maintenance of Treg function and proliferation. DC-derived TGF-β can also act on Foxp3− T cells to convert them into Foxp3+ Tregs. This process is enhanced by retinoic acid (RA) which is generated in DCs from retinaldehyde by the enzyme Raldh2. PD-1 ligands (PD-L1 and PD-L2) were also implied in Foxp3+ Treg induction. (C) Recessive peripheral tolerance is established in a T cell-intrinsic manner following instructive encounters with DCs. Antigenic activation of Foxp3− T cells can result in their functional inactivation (clonal anergy). This partly depends on the triggering of PD-1 on T cells via its ligands PD-L1 and PD-L2. Similarly, signaling via CTLA-4 can induce clonal anergy (not depicted). Another outcome of recessive tolerance can be clonal T cell deletion which depends on interactions via TNF/TNFR2, FasL/Fas or induction of the pro-apoptotic factor Bim. (D) Multiple mechanisms can result in the feedback inhibition of DCs. Foxp3+ Tregs bind the co-stimulatory molecules CD80/CD86 on DCs via CTLA-4. This interaction leads to the production of indolamine-2,3-dioxygenase (IDO) and in the suppression of DC maturation (not depicted). IDO causes the apoptosis of conventional T cells and activates Foxp3+ Tregs. TGF-β produced and activated by DCs can directly inhibit DC functions. Additionally, signaling via TLRs (e.g., TLR2), DC-SIGN and the Wnt/β-catenin pathway can result in the production of IL-10 by DCs. IL-10 potently inhibits DC maturation/function and induces IL-10-producing TR1 cells, thereby creating a regulatory feedback loop.
Paper: Layers of dendritic cell-mediated T cell tolerance, their regulation and the prevention of autoimmunity. Christian T. Mayer, et al. Front Immunol. 2012;3:183. PMC3388714, F2
Pathway figure: Layers of DC-mediated tolerance
